Nucleosides (cpd27688) in ModelSEED biochemistry

formula C5H8O3R2, charge 0; SMILES *[C@@H]1[C@H](O)[C@@H](CO)O[C@H]1*

Synonyms: a nucleoside; a purine nucleoside

MetaCyc Nucleosides, Purine-Nucleosides; ChEBI 33838

Formed in:
- Deoxy-Ribonucleosides + Nucleotides <=> Deoxy-Ribonucleoside-Monophosphates + Nucleosides (rxn20464, EC 2.7.1.77)
- H2O + Nucleotides <=> Phosphate + Nucleosides (rxn20466, EC 3.1.3.31)
- H+ [outside] + Nucleosides [outside] <=> H+ [inside] + Nucleosides [inside] (rxn29031)
- Nucleosides [inside] <=> Nucleosides [outside] (rxn29195)
- H2O + 3-Prime-Nucleoside-Monophosphates <=> Phosphate + Nucleosides (rxn42410, EC 3.1.3.31)
- H2O + Nucleoside-Monophosphates <=> Phosphate + Nucleosides (rxn44457)
- Deoxy-Ribonucleosides + 3-Prime-Nucleoside-Monophosphates <=> Deoxy-Ribonucleoside-Monophosphates + Nucleosides (rxn45068, EC 2.7.1.77)
- Deoxy-Ribonucleosides + Nucleoside-Monophosphates <=> Deoxy-Ribonucleoside-Monophosphates + Nucleosides (rxn45178)
- H2O + a nucleoside 5'-phosphate <=> Phosphate + Nucleosides (rxn49457)